Pathway figure: Schematic depicting the roles of p53 and wnt7b in proposed pathway for NGF-mediated neurite outgrowth in PC12 differentiation
Paper: The p53 transcriptional target gene wnt7b contributes to NGF-inducible neurite outgrowth in neuronal PC12 cells. Christopher Brynczka, et al. Differentiation. ;76(7):795-808. PMC2562925, F8
Automatic matches of the figure's words to Homo sapiens gene names (unchecked): WNT7B, FZD9, NGF, FZD7

Caption: Schematic depicting the roles of p53 and wnt7b in proposed pathway for NGF-mediated neurite outgrowth in PC12 differentiation. Briefly, NGF through its receptor TrkA, promotes cytosolic translocation and phosphorylating activation at Ser15 (and other sites) of the p53 transcription factor during PC12 neuronal differentiation. P53 activates transcription of wnt7b and other target loci. Wnt7b processing and secretion occurs with increased concomitant expression of cognate Fzd7 and Fzd9 receptors mediated by NGF activity (independent of p53) to ultimately generate a competent cell. Wnt7b stimulates JNK signaling activity via a noncanonical wnt pathway involving the putative receptors Fzd9 and/or Fzd7. Wnt-regulated JNK signaling promotes the outgrowth of neurites and morphological differentiation of the PC12 cell. See Discussion for further detail.
